izalontamab brengitecan
Type: antibody, approved drug

Targets:
1. epidermal growth factor receptor [EGFR] (antibody, binding, selective; pKd 8.5; human)
2. erb-b2 receptor tyrosine kinase 3 [ERBB3] (antibody, binding, selective; human)